# TGFB receptor
Organism: Homo sapiens
Source: UniProt family, subfamily

Members (12):
ACVR1, ACVR1B, ACVR1C, ACVR2A, ACVR2B, ACVRL1, AMHR2, BMPR1A, BMPR1B, BMPR2, TGFBR1, TGFBR2